Category: tmem16 calcium dependent chloride
Organism: Homo sapiens
Source: OmniPath, functional category of intercellular communication
Parent category: ion channel

Members (1):
1. ANO2